microRNA: hsa-miR-3173-5p
Species: Homo sapiens
Database: DIANA-TarBase

Experimentally supported targets (15):
APIP AKNA NIN ERC1 AGFG1 IL21R STK35 H4C8 KMT2D DUSP2 BTBD7 MED1 MARCHF9 PIK3AP1 SRCAP
